Relations of Homo sapiens RADIL in Comparative Toxicogenomics Database, through Pathway Commons
Pathway Commons computed the links between genes from records about chemicals. Many just mean that two genes share a chemical or a treatment in the cited papers.

RADIL has its expression controlled by PIK3CA [PMID 20453058].
RADIL is affected by 2-palmitoylglycerol [PMID 37199045]; 4,4'-sulfonyldiphenol [PMID 31601247]; Aflatoxin B2 alpha [PMID 30157460]; Arsenic [PMID 25304211]; Licochalcone B [PMID 33647349]; N(alpha)-methyl-L-tryptophan [PMID 31054353]; S-(1,2-dichlorovinyl)-L-cysteine [PMID 35811015]; aflatoxin B1 [PMID 30157460]; aristolochic acid A [PMID 33212167]; benzo[a]pyrene [PMID 22316170, 27901495, 30157460]; benzo[e]pyrene [PMID 30157460]; bisphenol A [PMID 31601247]; crocidolite asbestos [PMID 29523930]; doxorubicin [PMID 29803840]; lipopolysaccharide [PMID 35811015]; methapyrilene [PMID 30157460]; perfluorohexanesulfonic acid [PMID 25812627]; perfluorononanoic acid [PMID 25812627, 35266797]; sunitinib [PMID 31533062]; triclosan [PMID 30510588]; valproic acid [PMID 25979313, 28001369, 29154799].